Pathway: menaquinone biosynthesis
Organism: Geobacillus sp. (strain WCH70)

Class: Quinol/quinone metabolism

Member: 2-succinylbenzoate--CoA ligase, gene menE (GWCH70_2796), UniProt C5D6U5, EC 6.2.1.26
  2-succinylbenzoate + ATP + CoA = 2-succinylbenzoyl-CoA + AMP + diphosphate [RHEA:17009]
  Function: Converts 2-succinylbenzoate (OSB) to 2-succinylbenzoyl-CoA (OSB-CoA).
  Evidence for the pathway: by sequence model

Sub-pathway: menaquinol from 1,4-dihydroxy-2-naphthoate
Step 2 of 2: Demethylmenaquinone methyltransferase, gene menG (GWCH70_2150), UniProt C5D3E5, EC 2.1.1.163
  a 2-demethylmenaquinol + S-adenosyl-L-methionine = a menaquinol + S-adenosyl-L-homocysteine + H(+) [RHEA:42640]
  Evidence for the pathway: by sequence model
